ZBTB48 (zinc finger and BTB domain containing 48)
Homo sapiens, CollecTRI2

Regulator class: DNA-binding transcription factor
Content: signed links from curated resources and from text mining of abstracts (ExTRI2); counts in brackets are statements of an increase or a decrease

Activated targets (4):
- HSPB1 (heat shock protein family B (small) member 1): ExTRI2 (2 up, 0 down); PMID 37723588
- IGF2BP3 (insulin like growth factor 2 mRNA binding protein 3): ExTRI2 (2 up, 0 down); PMID 37723588
- CDKN2A (cyclin dependent kinase inhibitor 2A): ExTRI2, NTNU Curated (5 up, 0 down); PMID 24382891, 32201515
- MTFP1 (mitochondrial fission process 1): ExTRI2; PMID 28500257

Targets with no sign in the literature, given a positive sign by the database's default rules (3):
- CDKN1A (cyclin dependent kinase inhibitor 1A): ExTRI2; PMID 24382891
- MDM2 (MDM2 proto-oncogene): ExTRI2; PMID 24382891
- TP53 (tumor protein p53): ExTRI2; PMID 24382891
